MNXR162186: Phospholipase D (22:6(4Z,7Z,10Z,13Z,16Z,19Z)/18:2(9Z,12Z)) (phosphatidylethanolamine)

Reaction: 1-4,7,10,13,16,19-docosahexaenoyl-2-9,12-octadecadienoyl-sn-glycerol-3-phosphate (MNXM1093588) + ethanolamine (MNXM218) = Phosphatidylethanolamine(22:6(4Z,7Z,10Z,13Z,16Z,19Z)/18:2(9Z,12Z)) (MNXM1093916) + H2O (WATER)
Not balanced or not checked.
Compounds:
- 1-4,7,10,13,16,19-docosahexaenoyl-2-9,12-octadecadienoyl-sn-glycerol-3-phosphate (MNXM1093588; biggM:pa226n3182n6)
- ethanolamine (MNXM218; chebi:57603), C2H8NO, charge 1, SMILES [NH3+]CCO
- Phosphatidylethanolamine(22:6(4Z,7Z,10Z,13Z,16Z,19Z)/18:2(9Z,12Z)) (MNXM1093916; biggM:pe226n3182n6)
- H2O (WATER; mnx:WATER), H2O, charge 0, SMILES [H]O[H]

The same reaction in each source database:
- BiGG PLDPE_DHA_LNA_c (Phospholipase D (22:6(4Z,7Z,10Z,13Z,16Z,19Z)/18:2(9Z,12Z)) (phosphatidylethanolamine)): Ethanolamine + H+ + 1-4,7,10,13,16,19-docosahexaenoyl-2-9,12-octadecadienoyl-sn-glycerol-3-phosphate = H2O H2O + Phosphatidylethanolamine(22:6(4Z,7Z,10Z,13Z,16Z,19Z)/18:2(9Z,12Z))
